Glimepiride body model (SBML model, repository matthiaskoenig/sbmlutils)

Organism: Homo sapiens

Glimepiride body model
gli can be applied po and iv, bioavailability 100% => fraction absorbed ~100% [Badian1994]
gli (glimeperide), m1, m2 are circulating in plasma
m1 and m2 are excreted in urine (m1+m2 ~ 54% [Badian1994]; ~50% [Malerczyk1994] m1 ~38% [Badian1994], m2 ~16% [Badian1994]); CL is affected by CLcr [Rosenkranz1996]
CYP2C9 has strong effect on gli pharmacokinetics => likely metabolism gli - cyp2c9 -> m1
m1 -> m2 conversion, after application of m1 [Badian1996]
The content of this model has been carefully created in a manual research effort. This file has been created by Matthias König using sbmlutils. For questions contact [e-mail removed]. Copyright © 2025 Matthias König.
This work is licensed under a Creative Commons Attribution 4.0 International License.
Redistribution and use of any part of this model, with or without modification, are permitted provided that the following conditions are met:
Redistributions of this SBML file must retain the above copyright notice, this list of conditions and the following disclaimer.
Redistributions in a different form must reproduce the above copyright notice, this list of conditions and the following disclaimer in the documentation and/or other materials provided with the distribution.

Compartments: rest of body (size 1) FMA:62955, NCIT:C14250; gut (size 1) FMA:45615, BTO:0000545; kidney (size 1) FMA:7203, BTO:0000671; liver (size 1) FMA:7197, BTO:0000759; lung (size 1) FMA:7195, BTO:0000763; venous blood (size 1) BTO:0000131, NCIT:C13356; arterial blood (size 1) BTO:0000131, NCIT:C13356; urine (size 1) FMA:12274, NCIT:C13283; feces (size 1) FMA:64183, NCIT:C13234; stomach (size 1) FMA:7148, NCIT:C12391; portal plasma (size 1) BTO:0000131, NCIT:C13356; hepatic venous plasma (size 1) BTO:0000131, NCIT:C13356; ki tissue (size 1) FMA:45732, NCIT:C74601; ki plasma (size 1) NCIT:C13356, BTO:0000131; li tissue (size 1) FMA:45732, NCIT:C74601; li plasma (size 1) NCIT:C13356, BTO:0000131; lu tissue (size 1) FMA:45732, NCIT:C74601; lu plasma (size 1) NCIT:C13356, BTO:0000131; gu tissue (size 1) FMA:45732, NCIT:C74601; gu plasma (size 1) NCIT:C13356, BTO:0000131; re tissue (size 1) FMA:45732, NCIT:C74601; re plasma (size 1) NCIT:C13356, BTO:0000131

Species
- glimepiride (kidney plasma) [ki plasma]: symbol Cki_plasma_gli; initial 0; CHEBI:5383; NCIT:C29073; PubChem 3476
- glimepiride (liver plasma) [li plasma]: symbol Cli_plasma_gli; initial 0; CHEBI:5383; NCIT:C29073; PubChem 3476
- glimepiride (lung plasma) [lu plasma]: symbol Clu_plasma_gli; initial 0; CHEBI:5383; NCIT:C29073; PubChem 3476
- glimepiride (gut plasma) [gu plasma]: symbol Cgu_plasma_gli; initial 0; CHEBI:5383; NCIT:C29073; PubChem 3476
- glimepiride (rest plasma) [re plasma]: symbol Cre_plasma_gli; initial 0; CHEBI:5383; NCIT:C29073; PubChem 3476
- glimepiride (arterial blood plasma) [arterial blood]: symbol Car_gli; initial 0; CHEBI:5383; NCIT:C29073; PubChem 3476
- glimepiride (venous blood plasma) [venous blood]: symbol Cve_gli; initial 0; CHEBI:5383; NCIT:C29073; PubChem 3476
- glimepiride (portal vein plasma) [portal plasma]: symbol Cpo_gli; initial 0; CHEBI:5383; NCIT:C29073; PubChem 3476
- glimepiride (hepatic vein plasma) [hepatic venous plasma]: symbol Chv_gli; initial 0; CHEBI:5383; NCIT:C29073; PubChem 3476
- glimepiride (lung) [lu tissue]: symbol Clu_gli; initial 0; CHEBI:5383; NCIT:C29073; PubChem 3476
- glimepiride (rest) [re tissue]: symbol Cre_gli; initial 0; CHEBI:5383; NCIT:C29073; PubChem 3476
- Glimepiride (feces) [feces]: symbol Afeces_gli; initial 0; CHEBI:5383; NCIT:C29073; PubChem 3476
- M1 (kidney plasma) [ki plasma]: symbol Cki_plasma_m1; initial 0; CHEBI:180533; PubChem 130939
- M1 (liver plasma) [li plasma]: symbol Cli_plasma_m1; initial 0; CHEBI:180533; PubChem 130939
- M1 (lung plasma) [lu plasma]: symbol Clu_plasma_m1; initial 0; CHEBI:180533; PubChem 130939
- M1 (gut plasma) [gu plasma]: symbol Cgu_plasma_m1; initial 0; CHEBI:180533; PubChem 130939
- M1 (rest plasma) [re plasma]: symbol Cre_plasma_m1; initial 0; CHEBI:180533; PubChem 130939
- M1 (arterial blood plasma) [arterial blood]: symbol Car_m1; initial 0; CHEBI:180533; PubChem 130939
- M1 (venous blood plasma) [venous blood]: symbol Cve_m1; initial 0; CHEBI:180533; PubChem 130939
- M1 (portal vein plasma) [portal plasma]: symbol Cpo_m1; initial 0; CHEBI:180533; PubChem 130939
- M1 (hepatic vein plasma) [hepatic venous plasma]: symbol Chv_m1; initial 0; CHEBI:180533; PubChem 130939
- M1 (lung) [lu tissue]: symbol Clu_m1; initial 0; CHEBI:180533; PubChem 130939
- M1 (rest) [re tissue]: symbol Cre_m1; initial 0; CHEBI:180533; PubChem 130939
- M1 (urine) [urine]: symbol Aurine_m1; initial 0; CHEBI:180533; PubChem 130939
- M1 (feces) [feces]: symbol Afeces_m1; initial 0; CHEBI:180533; PubChem 130939
- M2 (kidney plasma) [ki plasma]: symbol Cki_plasma_m2; initial 0; PubChem 10075365
- M2 (liver plasma) [li plasma]: symbol Cli_plasma_m2; initial 0; PubChem 10075365
- M2 (lung plasma) [lu plasma]: symbol Clu_plasma_m2; initial 0; PubChem 10075365
- M2 (gut plasma) [gu plasma]: symbol Cgu_plasma_m2; initial 0; PubChem 10075365
- M2 (rest plasma) [re plasma]: symbol Cre_plasma_m2; initial 0; PubChem 10075365
- M2 (arterial blood plasma) [arterial blood]: symbol Car_m2; initial 0; PubChem 10075365
- M2 (venous blood plasma) [venous blood]: symbol Cve_m2; initial 0; PubChem 10075365
- M2 (portal vein plasma) [portal plasma]: symbol Cpo_m2; initial 0; PubChem 10075365
- M2 (hepatic vein plasma) [hepatic venous plasma]: symbol Chv_m2; initial 0; PubChem 10075365
- M2 (lung) [lu tissue]: symbol Clu_m2; initial 0; PubChem 10075365
- M2 (rest) [re tissue]: symbol Cre_m2; initial 0; PubChem 10075365
- M2 (urine) [urine]: symbol Aurine_m2; initial 0; PubChem 10075365
- M2 (feces) [feces]: symbol Afeces_m2; initial 0; PubChem 10075365
- M1 + M2 (plasma) [venous blood]: symbol Cve_m1_m2; initial 0
- M1 + M2 (urine) [urine]: symbol Aurine_m1_m2; initial 0
- M1 + M2 (feces) [feces]: symbol Afeces_m1_m2; initial 0

Reactions
1. transport glimepiride: glimepiride (lung plasma) [lu plasma] <=> glimepiride (lung) [lu tissue]
   rate = ftissue_gli * (Clu_plasma_gli * Kp_gli - Clu_gli)
2. transport glimepiride: glimepiride (rest plasma) [re plasma] <=> glimepiride (rest) [re tissue]
   rate = ftissue_gli * (Cre_plasma_gli * Kp_gli - Cre_gli)
3. iv glimepiride: (nothing) => glimepiride (venous blood plasma) [venous blood]
   rate = Ki_gli * IVDOSE_gli / Mr_gli
   NCIT:C38276
4. inflow kidney glimepiride: glimepiride (arterial blood plasma) [arterial blood] => glimepiride (kidney plasma) [ki plasma]
   rate = Qki * Car_gli
5. outflow kidney glimepiride: glimepiride (kidney plasma) [ki plasma] => glimepiride (venous blood plasma) [venous blood]
   rate = Qki * Cki_plasma_gli
6. arterial inflow liver glimepiride: glimepiride (arterial blood plasma) [arterial blood] => glimepiride (liver plasma) [li plasma]
   rate = (1 - f_shunts) * Qha * Car_gli
7. flow arterial shunts: glimepiride (arterial blood plasma) [arterial blood] => glimepiride (hepatic vein plasma) [hepatic venous plasma]
   rate = f_shunts * Qha * Car_gli
8. outflow po glimepiride: glimepiride (portal vein plasma) [portal plasma] => glimepiride (liver plasma) [li plasma]
   rate = (1 - f_shunts) * Qpo * Cpo_gli
9. flow portal shunts: glimepiride (portal vein plasma) [portal plasma] => glimepiride (hepatic vein plasma) [hepatic venous plasma]
   rate = f_shunts * Qpo * Cpo_gli
10. outflow liver glimepiride: glimepiride (liver plasma) [li plasma] => glimepiride (hepatic vein plasma) [hepatic venous plasma]
   rate = (1 - f_shunts) * (Qpo + Qha) * Cli_plasma_gli
11. outflow hepatic vein glimepiride: glimepiride (hepatic vein plasma) [hepatic venous plasma] => glimepiride (venous blood plasma) [venous blood]
   rate = Qh * Chv_gli
12. inflow lung glimepiride: glimepiride (venous blood plasma) [venous blood] => glimepiride (lung plasma) [lu plasma]
   rate = Qlu * Cve_gli
13. outflow lung glimepiride: glimepiride (lung plasma) [lu plasma] => glimepiride (arterial blood plasma) [arterial blood]
   rate = Qlu * Clu_plasma_gli
14. inflow gut glimepiride: glimepiride (arterial blood plasma) [arterial blood] => glimepiride (gut plasma) [gu plasma]
   rate = Qgu * Car_gli
15. outflow gut glimepiride: glimepiride (gut plasma) [gu plasma] => glimepiride (portal vein plasma) [portal plasma]
   rate = Qgu * Cgu_plasma_gli
16. inflow rest glimepiride: glimepiride (arterial blood plasma) [arterial blood] => glimepiride (rest plasma) [re plasma]
   rate = Qre * Car_gli
17. outflow rest glimepiride: glimepiride (rest plasma) [re plasma] => glimepiride (venous blood plasma) [venous blood]
   rate = Qre * Cre_plasma_gli
18. transport M1: M1 (lung plasma) [lu plasma] <=> M1 (lung) [lu tissue]
   rate = ftissue_m1 * (Clu_plasma_m1 * Kp_m1 - Clu_m1)
19. transport M1: M1 (rest plasma) [re plasma] <=> M1 (rest) [re tissue]
   rate = ftissue_m1 * (Cre_plasma_m1 * Kp_m1 - Cre_m1)
20. iv M1: (nothing) => M1 (venous blood plasma) [venous blood]
   rate = Ki_m1 * IVDOSE_m1 / Mr_m1
   NCIT:C38276
21. inflow kidney M1: M1 (arterial blood plasma) [arterial blood] => M1 (kidney plasma) [ki plasma]
   rate = Qki * Car_m1
22. outflow kidney M1: M1 (kidney plasma) [ki plasma] => M1 (venous blood plasma) [venous blood]
   rate = Qki * Cki_plasma_m1
23. arterial inflow liver M1: M1 (arterial blood plasma) [arterial blood] => M1 (liver plasma) [li plasma]
   rate = (1 - f_shunts) * Qha * Car_m1
24. flow arterial shunts: M1 (arterial blood plasma) [arterial blood] => M1 (hepatic vein plasma) [hepatic venous plasma]
   rate = f_shunts * Qha * Car_m1
25. outflow po M1: M1 (portal vein plasma) [portal plasma] => M1 (liver plasma) [li plasma]
   rate = (1 - f_shunts) * Qpo * Cpo_m1
26. flow portal shunts: M1 (portal vein plasma) [portal plasma] => M1 (hepatic vein plasma) [hepatic venous plasma]
   rate = f_shunts * Qpo * Cpo_m1
27. outflow liver M1: M1 (liver plasma) [li plasma] => M1 (hepatic vein plasma) [hepatic venous plasma]
   rate = (1 - f_shunts) * (Qpo + Qha) * Cli_plasma_m1
28. outflow hepatic vein M1: M1 (hepatic vein plasma) [hepatic venous plasma] => M1 (venous blood plasma) [venous blood]
   rate = Qh * Chv_m1
29. inflow lung M1: M1 (venous blood plasma) [venous blood] => M1 (lung plasma) [lu plasma]
   rate = Qlu * Cve_m1
30. outflow lung M1: M1 (lung plasma) [lu plasma] => M1 (arterial blood plasma) [arterial blood]
   rate = Qlu * Clu_plasma_m1
31. inflow gut M1: M1 (arterial blood plasma) [arterial blood] => M1 (gut plasma) [gu plasma]
   rate = Qgu * Car_m1
32. outflow gut M1: M1 (gut plasma) [gu plasma] => M1 (portal vein plasma) [portal plasma]
   rate = Qgu * Cgu_plasma_m1
33. inflow rest M1: M1 (arterial blood plasma) [arterial blood] => M1 (rest plasma) [re plasma]
   rate = Qre * Car_m1
34. outflow rest M1: M1 (rest plasma) [re plasma] => M1 (venous blood plasma) [venous blood]
   rate = Qre * Cre_plasma_m1
35. transport M2: M2 (lung plasma) [lu plasma] <=> M2 (lung) [lu tissue]
   rate = ftissue_m2 * (Clu_plasma_m2 * Kp_m2 - Clu_m2)
36. transport M2: M2 (rest plasma) [re plasma] <=> M2 (rest) [re tissue]
   rate = ftissue_m2 * (Cre_plasma_m2 * Kp_m2 - Cre_m2)
37. iv M2: (nothing) => M2 (venous blood plasma) [venous blood]
   rate = Ki_m2 * IVDOSE_m2 / Mr_m2
   NCIT:C38276
38. inflow kidney M2: M2 (arterial blood plasma) [arterial blood] => M2 (kidney plasma) [ki plasma]
   rate = Qki * Car_m2
39. outflow kidney M2: M2 (kidney plasma) [ki plasma] => M2 (venous blood plasma) [venous blood]
   rate = Qki * Cki_plasma_m2
40. arterial inflow liver M2: M2 (arterial blood plasma) [arterial blood] => M2 (liver plasma) [li plasma]
   rate = (1 - f_shunts) * Qha * Car_m2
41. flow arterial shunts: M2 (arterial blood plasma) [arterial blood] => M2 (hepatic vein plasma) [hepatic venous plasma]
   rate = f_shunts * Qha * Car_m2
42. outflow po M2: M2 (portal vein plasma) [portal plasma] => M2 (liver plasma) [li plasma]
   rate = (1 - f_shunts) * Qpo * Cpo_m2
43. flow portal shunts: M2 (portal vein plasma) [portal plasma] => M2 (hepatic vein plasma) [hepatic venous plasma]
   rate = f_shunts * Qpo * Cpo_m2
44. outflow liver M2: M2 (liver plasma) [li plasma] => M2 (hepatic vein plasma) [hepatic venous plasma]
   rate = (1 - f_shunts) * (Qpo + Qha) * Cli_plasma_m2
45. outflow hepatic vein M2: M2 (hepatic vein plasma) [hepatic venous plasma] => M2 (venous blood plasma) [venous blood]
   rate = Qh * Chv_m2
46. inflow lung M2: M2 (venous blood plasma) [venous blood] => M2 (lung plasma) [lu plasma]
   rate = Qlu * Cve_m2
47. outflow lung M2: M2 (lung plasma) [lu plasma] => M2 (arterial blood plasma) [arterial blood]
   rate = Qlu * Clu_plasma_m2
48. inflow gut M2: M2 (arterial blood plasma) [arterial blood] => M2 (gut plasma) [gu plasma]
   rate = Qgu * Car_m2
49. outflow gut M2: M2 (gut plasma) [gu plasma] => M2 (portal vein plasma) [portal plasma]
   rate = Qgu * Cgu_plasma_m2
50. inflow rest M2: M2 (arterial blood plasma) [arterial blood] => M2 (rest plasma) [re plasma]
   rate = Qre * Car_m2
51. outflow rest M2: M2 (rest plasma) [re plasma] => M2 (venous blood plasma) [venous blood]
   rate = Qre * Cre_plasma_m2

Rules and equations
- f_shunts = f_cirrhosis
- f_tissue_loss = f_cirrhosis
- FVre = 1 - (FVgu + FVki + FVli + FVlu + FVve + FVar)
- FQre = 1 - (FQki + FQh)
- BSA = 0.024265 * (BW / 1)^0.5378 * (HEIGHT / 1)^0.3964
- CO = f_cardiac_function * BW * COBW + (HR - HRrest) * COHRI / 60
- QC = CO / 1000 * 60
- Vgu = BW * FVgu
- Vki = BW * FVki
- Vli = BW * FVli
- Vlu = BW * FVlu
- Vre = BW * FVre
- Vve = BW * FVve - FVve / (FVar + FVve) * BW * Fblood * (1 - FVve - FVar)
- Var = BW * FVar - FVar / (FVar + FVve) * BW * Fblood * (1 - FVve - FVar)
- Vpo = (1 - HCT) * (BW * FVpo - FVpo / (FVar + FVve + FVpo + FVhv) * BW * Fblood * (1 - (FVar + FVve + FVpo + FVhv)))
- Vhv = (1 - HCT) * (BW * FVhv - FVhv / (FVar + FVve + FVpo + FVhv) * BW * Fblood * (1 - (FVar + FVve + FVpo + FVhv)))
- Qgu = QC * FQgu
- Qki = QC * FQki
- Qh = QC * FQh
- Qha = Qh - Qgu
- Qlu = QC * FQlu
- Qre = QC * FQre
- Qpo = Qgu
- Vki_plasma = Vki * Fblood * (1 - HCT)
- Vki_tissue = Vki * (1 - Fblood)
- Vli_plasma = Vli * Fblood * (1 - HCT)
- Vli_tissue = Vli * (1 - f_tissue_loss) * (1 - Fblood)
- Vlu_plasma = Vlu * Fblood * (1 - HCT)
- Vlu_tissue = Vlu * (1 - Fblood)
- Vgu_plasma = Vgu * Fblood * (1 - HCT)
- Vgu_tissue = Vgu * (1 - Fblood)
- Vre_plasma = Vre * Fblood * (1 - HCT)
- Vre_tissue = Vre * (1 - Fblood)
- Ki_gli = 0.693 / ti_gli * 60
- Ki_m1 = 0.693 / ti_m1 * 60
- Ki_m2 = 0.693 / ti_m2 * 60
- Cve_m1_m2 = Cve_m1 + Cve_m2
- Aurine_m1_m2 = Aurine_m1 + Aurine_m2
- Afeces_m1_m2 = Afeces_m1 + Afeces_m2
- ftissue_m1 = ftissue_gli
- Kp_m1 = Kp_gli
- ftissue_m2 = ftissue_gli
- Kp_m2 = Kp_gli
- d(IVDOSE_gli)/dt = (-iv_gli) * Mr_gli + Ri_gli
- d(cum_dose_gli)/dt = Ri_gli
- d(IVDOSE_m1)/dt = (-iv_m1) * Mr_m1 + Ri_m1
- d(cum_dose_m1)/dt = Ri_m1
- d(IVDOSE_m2)/dt = (-iv_m2) * Mr_m2 + Ri_m2
- d(cum_dose_m2)/dt = Ri_m2

Parameters
BW (body weight [kg]) = 75 kg; HEIGHT (height [cm]) = 170 cm; HR (heart rate [1/min]) = 70 1/min; HRrest (heart rate [1/min]) = 70 1/min; COBW (cardiac output per bodyweight [ml/s/kg]) = 1.548 ml/s/kg; f_cardiac_function (heart function) = 1; COHRI (increase of cardiac output per heartbeat [ml/min*min]) = 150 ml; Fblood (blood fraction of organ volume) = 0.02; HCT (hematocrit) = 0.51; FVgu (gut fractional tissue volume) = 0.0171 l/kg; FVki (kidney fractional tissue volume) = 0.0044 l/kg; FVli (liver fractional tissue volume) = 0.021 l/kg
FVlu (lung fractional tissue volume) = 0.0076 l/kg; FVve (venous fractional tissue volume) = 0.0514 l/kg; FVar (arterial fractional tissue volume) = 0.0257 l/kg; FVpo (portal fractional tissue volume) = 0.001 l/kg; FVhv (hepatic venous fractional tissue volume) = 0.001 l/kg; FQgu (gut fractional tissue blood flow) = 0.18; FQki (kidney fractional tissue blood flow) = 0.19; FQh (hepatic (venous side) fractional tissue blood flow) = 0.215; FQlu (lung fractional tissue blood flow) = 1; f_cirrhosis (severity of cirrhosis [0, 0.95]) = 0; PODOSE_gli (oral dose gli [mg]) = 0 mg; Mr_gli (Molecular weight gli [g/mole]) = 490.616 g/mole
ftissue_gli (tissue distribution gli) = 0.000708642 l/min; Kp_gli (tissue/plasma partition coefficient gli) = 10.0206; IVDOSE_gli (IV bolus dose gli [mg]) = 0 mg; ti_gli (injection time gli [s]) = 10 second; Ri_gli (Ri [mg/min] rate of infusion gli) = 0 mg/min; cum_dose_gli (Cumulative dose due to infusion gli) = 0 mg; Mr_m1 (Molecular weight m1 [g/mole]) = 506.62 g/mole; IVDOSE_m1 (IV bolus dose m1 [mg]) = 0 mg; ti_m1 (injection time m1 [s]) = 10 second; Ri_m1 (Ri [mg/min] rate of infusion m1) = 0 mg/min; cum_dose_m1 (Cumulative dose due to infusion m1) = 0 mg; Mr_m2 (Molecular weight m2 [g/mole]) = 520.6 g/mole
IVDOSE_m2 (IV bolus dose m2 [mg]) = 0 mg; ti_m2 (injection time m2 [s]) = 10 second; Ri_m2 (Ri [mg/min] rate of infusion m2) = 0 mg/min; cum_dose_m2 (Cumulative dose due to infusion m2) = 0 mg